Automatic matches of the figure's words to Homo sapiens gene names (unchecked): KDM5C, CRKL, ZRSR2, SF3A1, PIK3CA, SRSF2, SPOP, WWP1, CDKN2B, BRAF, MITF, CCND1, MCL1, KRAS, CCNE1, XBP1, BCL2L1, NF1, EZH2

Caption: Nodes (CDKN2A, CDKN2B, CCNE1, CCND1) that are part of the cell cycle pathway are highlighted in blue. Nodes (ZRSR2, U2AF1, U2AF2, SRSF2, and SF3A1) that belong to the splicing pathway are highlighted in green.
Paper: GUIdock: Using Docker Containers with a Common Graphics User Interface to Address the Reproducibility of Research. Ling-Hong Hung, et al. PLoS One. 2016;11(4):e0152686. PMC4821530, Fig 5
Pathway figure: GUIdock: Using Docker Containers with a Common Graphics User Interface to Address the Reproducibility of Research
